MNXR143608: delta5-3-ketosteroid isomerase

Reaction: campest-4-en-3beta-ol (MNXM5652) = campesterol (MNXM731577)
Mass and charge balanced.
Compounds:
- campest-4-en-3beta-ol (MNXM5652; chebi:18535), C28H48O, charge 0, SMILES CC(C)[C@H](C)CC[C@@H](C)[C@H]1CC[C@H]2[C@@H]3CCC4=C[C@@H](O)CC[C@]4(C)[C@H]3CC[C@]12C
- campesterol (MNXM731577; chebi:28623), C28H48O, charge 0, SMILES CC(C)[C@H](C)CC[C@@H](C)[C@H]1CC[C@H]2[C@@H]3CC=C4C[C@@H](O)CC[C@]4(C)[C@H]3CC[C@]12C
EC numbers: 5.3.3.1 (steroid Delta-isomerase)

The same reaction in each source database:
- KEGG R07427 (delta5-3-ketosteroid isomerase): Campesterol <=> Campest-4-en-3beta-ol
- MetaCyc RXN-709: campesterol => campest-4-en-3beta-ol
- ModelSEED rxn07271 (Delta5-3-ketosteroid isomerase; 3-oxosteroid Delta5-Delta4-isomerase; R07427): Campesterol = Campest-4-en-3beta-ol
